# 17a-Ethynylestradiol
Organism: Homo sapiens

Receptors in cell-cell communication lists:
ABCB1 (ATP-dependent translocase ABCB1): listed by MetaLinksDB; metabolite activation; score 736
AR (Androgen receptor): listed by MetaLinksDB; metabolite binding; score 865; metabolite activation
ESR1 (Estrogen receptor): listed by MetaLinksDB; metabolite activation; metabolite binding; score 995
ESR2 (Estrogen receptor beta): listed by MetaLinksDB; metabolite activation; metabolite binding; score 943
ESRRA (Steroid hormone receptor ERR1): listed by MetaLinksDB; metabolite binding; score 230
ESRRB (Steroid hormone receptor ERR2): listed by MetaLinksDB; metabolite binding; score 230
ESRRG (Estrogen-related receptor gamma): listed by MetaLinksDB; metabolite binding; score 230
NR0B1 (Nuclear receptor subfamily 0 group B member 1): listed by MetaLinksDB; metabolite binding; score 341
NR0B2 (Nuclear receptor subfamily 0 group B member 2): listed by MetaLinksDB; metabolite binding; score 230
NR1H2 (Oxysterols receptor LXR-beta): listed by MetaLinksDB; metabolite binding; score 230
NR1H3 (Oxysterols receptor LXR-alpha): listed by MetaLinksDB; metabolite binding; score 230
NR1H4 (Bile acid receptor): listed by MetaLinksDB; metabolite binding; score 294
NR1I2 (Nuclear receptor subfamily 1 group I member 2): listed by MetaLinksDB; metabolite binding; score 860; metabolite activation
NR1I3 (Nuclear receptor subfamily 1 group I member 3): listed by MetaLinksDB; metabolite binding; score 288
NR2C1 (Nuclear receptor subfamily 2 group C member 1): listed by MetaLinksDB; metabolite binding; score 230
NR2C2 (Nuclear receptor subfamily 2 group C member 2): listed by MetaLinksDB; metabolite binding; score 230
NR2E1 (Nuclear receptor subfamily 2 group E member 1): listed by MetaLinksDB; metabolite binding; score 230
NR2F1 (COUP transcription factor 1): listed by MetaLinksDB; metabolite binding; score 230
NR2F2 (COUP transcription factor 2): listed by MetaLinksDB; metabolite binding; score 230
NR2F6 (Nuclear receptor subfamily 2 group F member 6): listed by MetaLinksDB; metabolite binding; score 230
NR3C1 (Glucocorticoid receptor): listed by MetaLinksDB; metabolite binding; score 349
NR3C2 (Mineralocorticoid receptor): listed by MetaLinksDB; metabolite binding; score 230
NR6A1 (Nuclear receptor subfamily 6 group A member 1): listed by MetaLinksDB; metabolite binding; score 230
PGR (Progesterone receptor): listed by MetaLinksDB; metabolite binding; score 950
PPARD (Peroxisome proliferator-activated receptor delta): listed by MetaLinksDB; metabolite binding; score 230
PPARG (Peroxisome proliferator-activated receptor gamma): listed by MetaLinksDB; metabolite binding; score 230
RARA (Retinoic acid receptor alpha): listed by MetaLinksDB; metabolite binding; score 230
RARB (Retinoic acid receptor beta): listed by MetaLinksDB; metabolite binding; score 230
RARG (Retinoic acid receptor gamma): listed by MetaLinksDB; metabolite binding; score 230
RXRA (Retinoic acid receptor RXR-alpha): listed by MetaLinksDB; metabolite binding; score 230
RXRB (Retinoic acid receptor RXR-beta): listed by MetaLinksDB; metabolite binding; score 230
RXRG (Retinoic acid receptor RXR-gamma): listed by MetaLinksDB; metabolite binding; score 230
THRA (Thyroid hormone receptor alpha): listed by MetaLinksDB; metabolite binding; score 230
THRB (Thyroid hormone receptor beta): listed by MetaLinksDB; metabolite binding; score 230
VDR (Vitamin D3 receptor): listed by MetaLinksDB; metabolite binding; score 230